Pathway figure: Ribosomal siRNAs silence pre-rRNAs via the nuclear RNAi pathway
Paper: The Functions of Non-coding RNAs in rRNA Regulation. Qi Yan, et al. Front Genet. 2019;10:290. PMC6463246, F4

Caption: Ribosomal siRNAs silence pre-rRNAs via the nuclear RNAi pathway. rRNA biogenesis is a multistep process, including a series of pre-rRNA processing, folding, and modification steps. Endogenous metabolic stresses and environmental stimuli can cause RNA processing disorders, leading to the accumulation of erroneous RNAs. This accumulation leads to the recruitment of RdRPs to synthesize risiRNA, subsequently turning on the nuclear RNAi-mediated gene silencing pathway to inhibit pre-rRNA expression.
